propanediol dehydratase (EC 4.2.1.28): catalytic mechanism

Propanediol dehydratsase, a diol dehydratse (DDH), catalyses the conversion of 1,2-propanediol, glycerol, and 1,2-ethanediol to the corresponding aldehydes via a coenzyme B12 (adenosylcobalamin)-dependent radical mechanism. It is also dependent on a metal ion, there is still some debate as to whether this is potassium or calcium. QM/MM studies have suggested that Ca(II) is more likely.
Reference protein: Q59470; Q59471; Q59472
Reaction: propane-1,2-diol (CHEBI:16997) => propanal (CHEBI:17153) + water (CHEBI:15377)

Mechanism proposal 1 (rating 3 of 3): The radical mechanism involves binding of 1,2-propanediol to the enzyme to induce homolytic cleavage of the Co-C5' bond of the coenzyme to form cob(II)alamin and the adenosyl radical. Hydrogen abstraction from the substrate follows producing a substrate generated radical and 5'-deoxyadenosine. Rearrangement to the product radical is then followed by abstraction of a hydrogen atom from 5'-deoxyadenosine to produce the hydrated propionaldehyde and regenerate the adenosyl radical. After the Co-C5' bond is reformed and the hydrated aldehyde dehydrated.
Step 1. 
References: A new mode of B12 binding and the direct participation of a potassium ion in enzyme catalysis: X-ray structure of diol dehydratase (PMID:10467140); Histidine-α143 Assists 1,2-Hydroxyl Group Migration and Protects Radical Intermediates in Coenzyme B12-Dependent Diol Dehydratase† (PMID:18260646); Survey of Catalytic Residues and Essential Roles of Glutamate- 170 and Aspartate- 335 in Coenzyme B12-dependent Diol Dehydratase (PMID:16571729); Catalytic Roles of the Metal Ion in the Substrate-Binding Site of Coenzyme B12-Dependent Diol Dehydratase (PMID:21388166); Coenzyme B12-Dependent Diol Dehydratase Is a Potassium Ion-Requiring Calcium Metalloenzyme: Evidence That the Substrate-Coordinated Metal Ion Is Calcium (PMID:20712378); doi:10.1246/bcsj.20160083; doi:10.1246/bcsj.20140115; How a protein generates a catalytic radical from coenzyme B(12): X-ray structure of a diol-dehydratase-adeninylpentylcobalamin complex. (PMID:10903944); Radical catalysis of B 12 enzymes: structure, mechanism, inactivation, and reactivation of diol and glycerol dehydratases (PMID:10949584); Glycerol Dehydratases: Biochemical Structures, Catalytic Mechanisms, and Industrial Applications in 1,3-Propanediol Production by Naturally Occurring and Genetically Engineered Bacterial Strains (PMID:27033090); Dioldehydrase: An Essential Role for Potassium Ion in the Homolytic Cleavage of the Cobalt−Carbon Bond in Adenosylcobalamin† (PMID:17516630); Analysis of the Cob(II)alamin−5‘-Deoxy-3‘,4‘-anhydroadenosyl Radical Triplet Spin System in the Active Site of Diol Dehydrase† (PMID:17128975); Structural Rationalization for the Lack of Stereospecificity in Coenzyme B12-dependent Diol Dehydratase (PMID:12684496); Redesign of coenzyme B12 dependent diol dehydratase to be resistant to the mechanism-based inactivation by glycerol and act on longer chain 1,2-diols (PMID:22221669)

Catalytic residues:
- Gln296 (Gln296 in PDB 1dio chain A, CATH 3.20.20.350): metal ligand
- His143 (His143 in PDB 1dio chain A, CATH 3.20.20.350): radical stabiliser
- Glu170 (Glu170 in PDB 1dio chain A, CATH 3.20.20.350): metal ligand, proton shuttle (general acid/base)
- Asp335 (Asp335 in PDB 1dio chain A, CATH 3.20.20.350): radical stabiliser
- Gln141 (Gln141 in PDB 1dio chain A, CATH 3.20.20.350): metal ligand
- Glu221 (Glu221 in PDB 1dio chain A, CATH 3.20.20.350): metal ligand
- Ser362 (Ser362 in PDB 1dio chain A, CATH 3.20.20.350): metal ligand
